# liaG to liaR operon

Organism: Bacillus subtilis 168
Source: SubtiWiki

Genes in order:
1. liaG (BSU_33110): unknown
2. liaF (BSU_33100): negative effector of LiaS
3. liaS (BSU_33090): two-component sensor kinase
4. liaR (BSU_33080): two-component response regulator

Activated by: liaR
Sigma factor: sigA
